# KdgR regulon

Organism: Bacteroides uniformis ATCC 8492
Source: RegPrecise 3
Regulator type: Transcription factor
Regulation mode: repressor
Size: 10 genes in 4 operons
Method: comparative genomics reconstruction; positions are relative to the first gene's start codon

Regulated operons:
Operon kdgK-BACUNI_01829-kdgA
  Sites: CTTGTGCTCGCACACAAT at -231 (score 5.6); TTTGTGCCCGTACACGAA at -149 (score 5.8)
  kdgK (BACUNI_01828): 2-dehydro-3-deoxygluconate kinase (EC 2.7.1.45)
  BACUNI_01829: hypothetical protein
  kdgA (BACUNI_01830): 2-dehydro-3-deoxyphosphogluconate aldolase (EC 4.1.2.14)
Operon sgcC-kduI2-hexT
  Sites: TTCGTGTACGAAAACGAG at -183 (score 4.6); TTTGTGCACGATAACGAC at -161 (score 4.1)
  sgcC (BACUNI_03601): putative phosphotransferase enzyme II, C component
  kduI2 (BACUNI_03602): 4-deoxy-L-threo-5-hexosulose-uronate ketol-isomerase (EC 5.3.1.17)
  hexT (BACUNI_03603): Hexuronate transporter
Operon kdgR-uxaA
  Sites: TTCGTGTACGGGCACAAA at -210 (score 5.8); ATTGTGTGCGAGCACAAG at -128 (score 5.6)
  kdgR (BACUNI_01826): Predicted transcriptional regulator for altronate catabolism, LacI family
  uxaA (BACUNI_01825): Altronate hydrolase (EC 4.2.1.7)
Operon kduI1-kduD
  Site: ATCGTGTACGCAAACGAT at -64 (score 4.8)
  kduI1 (BACUNI_04204): 4-deoxy-L-threo-5-hexosulose-uronate ketol-isomerase (EC 5.3.1.17)
  kduD (BACUNI_04203): 2-deoxy-D-gluconate 3-dehydrogenase (EC 1.1.1.125)

Biological process: Glucuronate utilization; Galacturonate utilization
Effector: 2-keto-3-deoxygluconate
Regulator family: LacI
Regulator locus tag: BACUNI_01826
Regulog: KdgR - Bacteroidaceae
